Relations of Homo sapiens RRP8 in Comparative Toxicogenomics Database, through Pathway Commons
Gene-to-gene relations here were derived automatically, often by joining two papers through a shared chemical. They need not mean that one gene acts on the other.

RRP8 has its state changed by OGA.
RRP8 is affected by (+)-catechin [PMID 24763279]; (-)-epigallocatechin 3-gallate [PMID 22079256]; FR900359 [PMID 37730182]; N(alpha)-methyl-L-tryptophan [PMID 31054353]; Resveratrol [PMID 23557933]; antimycin A [PMID 33512557]; aristolochic acid A [PMID 33212167]; bisphenol A [PMID 29275510, 30816183, 32528016]; caffeine [PMID 35688186]; coumarin [PMID 35688186]; cyclosporin A [PMID 25562108]; deguelin [PMID 33512557]; disodium selenite [PMID 18175754]; enzyme inhibitor [PMID 23301498]; formaldehyde [PMID 23416264]; leflunomide [PMID 28988120]; methyl methanesulfonate [PMID 23649840, 26011545]; potassium chromate [PMID 22079256]; ribonucleotide; temozolomide [PMID 31758290]; valproic acid [PMID 17292431, 25979313].